GPI18, Gpi18p (Saccharomyces cerevisiae S288c)
==============================================

Lipid-related gene in the LIPID MAPS Proteome Database (LMP007091). Gene ID 852289. UniProt P38211.

Synonyms: -
Alternate names: Gpi18p
EC Number: 2.4.1.-
Function: Mannosyltransferase involved in glycosylphosphatidylinositol-anchor biosynthesis. Responsible for the transfer of the second mannose to the glycosylphosphatidylinositol during GPI precursor assembly. {ECO:0000269 PubMed:15623507, ECO:0000269 PubMed:15720390, ECO:0000269 PubMed:17615295}.
Pathway: Glycolipid biosynthesis; glycosylphosphatidylinositol- anchor biosynthesis.
Similarity: Belongs to the PIGV family. {ECO:0000305}.
Subcellular Location: Endoplasmic reticulum membrane {ECO:0000269 PubMed:17615295}; Multi-pass membrane protein {ECO:0000269 PubMed:17615295}.
Subunit: Part of the GPI mannosyltransferase 2 complex composed of GPI18 and PGA1.
KEGG pathways: Glycosylphosphatidylinositol(GPI)-anchor biosynthesis; Metabolic pathways
GO function: dolichyl-phosphate-mannose-glycolipid alpha-mannosyltransferase activity (IMP); mannosyltransferase activity (IMP)
GO process: GPI anchor biosynthetic process (IMP); mannosylation (IMP)
GO component: endoplasmic reticulum (IDA); integral component of endoplasmic reticulum membrane (IDA); mannosyltransferase complex (IGI)
Domains: GPI_Mannosyltransferase_2